L-threonine biosynthesis in Xylella fastidiosa (strain M12)

Class: Amino-acid biosynthesis

Sub-pathway: L-threonine from L-aspartate
Step 4 of 5: Homoserine kinase, gene thrB (Xfasm12_1424), UniProt B0U3B8, EC 2.7.1.39
  L-homoserine + ATP = O-phospho-L-homoserine + ADP + H(+) [RHEA:13985]
  Location: Cytoplasm
  Evidence for the pathway: by sequence model
